Deoxyloganin (cpd03618) in ModelSEED biochemistry

formula C17H26O9, charge 0, mass 374.0; SMILES COC(=O)C1=CO[C@@H](O[C@@H]2O[C@H](CO)[C@@H](O)[C@H](O)[C@H]2O)[C@H]2[C@@H]1CC[C@@H]2C; InChIKey KMHXLGLJTQHEIM-OUEWTLASSA-N

Synonyms: 7-Deoxyloganin; 7-deoxyloganin; methyl (1S,4aS,7S,7aR)-1-(beta-D-glucopyranosyloxy)-7-methyl-1,4a,5,6,7,7a-hexahydrocyclopenta[c]pyran-4-carboxylate

KEGG C06071; MetaCyc 7-DEOXYLOGANIN; ChEBI 18370

Formed in:
- Iridotrial => Deoxyloganin (rxn03450)
- S-Adenosyl-L-methionine + 7-Deoxyloganate <=> S-Adenosyl-homocysteine + Deoxyloganin (rxn25526, EC 2.1.1.-)
- UNKNOWN <=> Deoxyloganin (rxn28396)
- UDP-glucose + 7-Deoxyloganetin <=> UDP + H+ + Deoxyloganin (rxn42611, EC 2.4.1.324)
Consumed in:
- NADPH + O2 + H+ + Deoxyloganin => H2O + NADP + Loganin (rxn02537, EC 1.14.13.74)
- O2 + Deoxyloganin + Reduced flavin <=> H2O + H+ + Loganin + Flavin (rxn45858, EC 1.14.14.85)
- O2 + Deoxyloganin + reduced [NADPH--hemoprotein reductase] <=> H2O + H+ + Loganin + oxidized [NADPH--hemoprotein reductase] (rxn48683)